microRNA 200
KEGG ortholog K17015
Symbol: MIR200

Pathways:
  MicroRNAs in cancer (map05206)

Functional classification:
  KEGG Orthology (KO) > Brite Hierarchies > Protein families: signaling and cellular processes > Exosome
  KEGG Orthology (KO) > Brite Hierarchies > RNA family > Non-coding RNAs
  Exosome > Exosomal RNA > Exosomal RNA of ovarian cancer cells
  Non-coding RNAs > Small non-coding RNA > Micro RNA

Genes in model organisms:
  Homo sapiens (human): MIR200A, MIR200B, MIR200C
  Mus musculus (house mouse): Mir200a
  Rattus norvegicus (rat): Mir200c, Mir200b, Mir200a
  Danio rerio (zebrafish): mir200a

References:
  Peter ME. Let-7 and miR-200 microRNAs: guardians against pluripotency and cancer progression. Cell Cycle 8:843-52 (2009) doi:10.4161/cc.8.6.7907
